ZNF217 (Homo sapiens): relations recorded in Comparative Toxicogenomics Database
Pathway Commons computed the links between genes from records about chemicals. Many just mean that two genes share a chemical or a treatment in the cited papers.

ZNF217 has its expression controlled by NOG [PMID 27188386].
ZNF217 has its state changed by AQP7 [PMID 11972053, 32406909]; AQP9 [PMID 11972053, 19341753, 32406909]; AS3MT [PMID 28537708, 32406909]; CTSL [PMID 23968587, 32406909]; GSTO1 [PMID 16930657, 32406909]; PNP [PMID 12928150, 19248796, 32406909]; SLCO1B1 [PMID 16479312, 32406909].
ZNF217 is affected by (-)-epigallocatechin 3-gallate [PMID 22079256]; 17beta-estradiol [PMID 15072547]; Arsenic [PMID 25304211]; CGP 52608 [PMID 28238834]; Copper [PMID 24690739]; FR900359 [PMID 37730182]; N(alpha)-methyl-L-tryptophan [PMID 31054353]; SP2509 [PMID 29581250]; afimoxifene [PMID 15072547]; aristolochic acid A [PMID 33212167]; arsenite(3-) [PMID 32406909]; benzo[a]pyrene [PMID 27901495]; caffeine [PMID 35688186]; carbamazepine [PMID 25979313]; cisplatin [PMID 27594783]; cobalt dichloride [PMID 19320972]; copper(II) sulfate [PMID 19549813]; coumarin [PMID 35688186]; cyclosporin A [PMID 25562108]; disulfiram [PMID 24690739]; dorsomorphin [PMID 27188386]; doxorubicin [PMID 29803840]; entinostat [PMID 27188386]; formaldehyde [PMID 20655997]; fulvestrant [PMID 15072547].
ZNF217 is affected by hydrogen peroxide [PMID 20044591, 23410634]; menadione [PMID 23410634]; phenobarbital [PMID 19159669]; phenylmercury acetate [PMID 26272509, 27188386]; potassium chromate [PMID 22079256]; quercetin [PMID 21632981]; sodium arsenite [PMID 29319823]; tert-butyl hydroperoxide [PMID 23410634]; testosterone [PMID 33359661]; thapsigargin [PMID 22378314]; valproic acid [PMID 23527032].
ZNF217 is in a complex with G3BP1; KDM1A [PMID 11171972, 12493763, 12700765, 16079794, 16140033]; RORA.